Possible Homo sapiens genes, matched automatically to the figure's text: CNTF, GFAP, MOG, CHAT, NEFH, NGF
Possible Mus musculus genes, matched automatically to the figure's text: Cntf, Gfap, Mog, Chat, Nefh, Ngf

Caption: The most sensitive regulations. The most sensitive parameters (regulations) depicted by three pathway diagrams from the perspective of the (a) bFGF (b) NEFH, and (c) aFGF genes.
Paper: Reverse engineering gene regulatory networks: Coupling an optimization algorithm with a parameter identification technique. Yu-Ting Hsiao, et al. BMC Bioinformatics. 2014;15(Suppl 15):S8-S8. PMC4271569, F8
Pathway figure: The most sensitive regulations
